MNXR202911: reaction in the MetaNetX namespace

Reaction: a medium-chain 2,3-saturated fatty acyl-CoA + O2 = H2O2 + a medium-chain (2E)-enoyl-CoA
Not balanced or not checked.
Compounds:
- a medium-chain 2,3-saturated fatty acyl-CoA (MNXM147016; chebi:83723), C24H35N7O17P3S*, charge -4, SMILES [*]CCC(=O)SCCNC(=O)CCNC(=O)[C@H](O)C(C)(C)COP(=O)([O-])OP(=O)([O-])OC[C@H]1O[C@@H](N2C=NC3=C2N=CN=C3N)[C@H](O)[C@@H]1OP(=O)([O-])[O-]
- O2 (MNXM735438; chebi:15379), O2, charge 0, SMILES O=O
- H2O2 (MNXM732620; chebi:16240), H2O2, charge 0, SMILES [H]OO[H]
- a medium-chain (2E)-enoyl-CoA (MNXM97698; chebi:83726), C24H33N7O17P3S*, charge -4, SMILES [*]/C=C/C(=O)SCCNC(=O)CCNC(=O)[C@H](O)C(C)(C)COP(=O)([O-])OP(=O)([O-])OC[C@H]1O[C@@H](N2C=NC3=C2N=CN=C3N)[C@H](O)[C@@H]1OP(=O)([O-])[O-]

The same reaction in each source database:
- Rhea 78855: a medium-chain 2,3-saturated fatty acyl-CoA + O2 = a medium-chain (2E)-enoyl-CoA + H2O2
